Regulon: LfaR regulon
Organism: Serratia proteamaculans 568
Source: RegPrecise 3
Regulator type: Transcription factor
Regulation mode: repressor
Size: 3 genes in 2 operons
Method: comparative genomics reconstruction; positions are relative to the first gene's start codon
Biological process: Sugar utilization
Regulator family: LacI
Regulator locus tag: Spro_3600
Regulog: LfaR - Enterobacteriales

Regulated operons:
Operon lfaR
  Sites: TTGCAAAAATTTTCAT at -118 (score 5.2); GTGAAAATATTTTCAT at -41 (score 5.7)
  lfaR (Spro_3600): Transcriptional regulator for sugar utilization, LacI family
Operon lfaT-aguA
  Sites: ATGAAAATATTTTCAC at -340 (score 6.2); ATGAAAATTTTTGCAA at -263 (score 5.4)
  lfaT (Spro_3599): Hexuronate-like transporter
  aguA (Spro_3598): Predicted Alpha-glucuronidase (EC 3.2.1.139), glycoside hydrolase family 31
